ANGPTL6
Organism: Homo sapiens
Identifier: Q8NI99
Protein name: Angiopoietin-related protein 6

Regulation collected from pathway and interaction resources:
FOXP3 (Forkhead box protein P3) regulates transcription of ANGPTL6 [HTRIdb; PMID 20554955]
HIF1A (Hypoxia-inducible factor 1-alpha) regulates transcription of ANGPTL6 [HTRIdb; PMID 19828020]

Intercellular roles and location: ecm, extracellular, intracellular, ligand, secreted